Pathway figure: Bioinformatics approach reveals the critical role of the NOD-like receptor signaling pathway in COVID-19-associated multiple sclerosis syndrome
Paper: Bioinformatics approach reveals the critical role of the NOD-like receptor signaling pathway in COVID-19-associated multiple sclerosis syndrome. Dong Qiu, et al. J Neural Transm (Vienna). 2022 Jun 1 ;129(8):1031-1038. PMC9156618, F2
Possible Homo sapiens genes, matched automatically to the figure's text: CD14, MEFV, TLR4, NFE2L2, MPO, HLA-DPB1, TNFAIP3, HMGB1, CTSB, PYCARD, CASP3, TLR7, NLRP3, CASP1, CTSL, IFNB1, HLA-B, ISG15, HLA-DQB1, IFNG, CXCL10, CD274, IL10, HLA-A, PDCD1, CD4, CCL3, CSF3, FLT4, EPO, VEGFA, CSF2, RBPJ, IL2RA, CXCL8, BTK, NCKIPSD, CD19, MAPK1, ACE2, SLC6A19, PSMD1, AGT, INS, MME, MTOR, AGTR1, ACE, CTRL, PRKAA2, CD40, BSG, IL7R, FURIN, PRKAA1, REN, CBLB, F2, HGS, CYP3A4, ADAMTS13, IL7, FCGR3B, CS, F10, AGTR2, F3, STS, FCGR3A, ADAMTS2, PLAT, VWF, PLG

Caption: STRING analysis of combined COVID-19/MS gene sets. Interaction map shows better integration of COVID-19-and MS-associated clusters
